2'-O-methylguanosine + 2-oxoglutarate + O2 = guanosine + formaldehyde + succinate + CO2
Rhea reaction RHEA:88695

Participants:
- 2'-O-methylguanosine: CHEBI:19229; formula C11H15N5O5, charge 0
- 2-oxoglutarate [2-oxoglutarate(2−)]: CHEBI:16810; formula C5H4O5, charge -2; SMILES O=C([O-])CCC(=O)C(=O)[O-]
- O2 [dioxygen]: CHEBI:15379; formula O2, charge 0; SMILES O=O
- guanosine: CHEBI:16750; formula C10H13N5O5, charge 0; SMILES Nc1nc2c(ncn2[C@@H]2O[C@H](CO)[C@@H](O)[C@H]2O)c(=O)[nH]1
- formaldehyde: CHEBI:16842; formula CH2O, charge 0; SMILES C=O
- succinate [succinate(2−)]: CHEBI:30031; formula C4H4O4, charge -2; SMILES O=C([O-])CCC(=O)[O-]
- CO2 [carbon dioxide]: CHEBI:16526; formula CO2, charge 0; SMILES O=C=O
Status: approved, chemically balanced.

Literature: PMID:41404801
